UTP and CTP dephosphorylation II

Organisms with evidence: Bacillus subtilis, Allium cepa, Homo sapiens, Pisum sativum, Saccharomyces cerevisiae, Arabidopsis thaliana
Source: PlantCyc 17.0

Reactions in order:
1. ATP + UTP + L-glutamine + H2O => 2 H+ + ADP + phosphate + CTP + L-glutamate (EC 6.3.4.2; CTPSYN-RXN)
   no enzyme is linked to this step in the database
2. 2 H2O + CTP => 2 H+ + 2 phosphate + CMP (EC 3.6.1.5; RXN-12200)
   enzyme: apyrase [Pisum sativum], gene not recorded; evidence: PMID 3038893. Note: Apyrase, ATP diphosphohydrolase, not only hydrolyzes ATP, but also other nucleoside tri- and diphosphates. Hydrolysis of ATP and GTP provides energy for important cellular events such as ion transport, cytoplasmic streaming and motility. Apyrase activity has been detected in a number of plant and animal species. In pea, a cytoskeleton-associated apyrase was purified. The enzyme was previously classified as an NTPase but in fact it is an apyrase since it also hydrolyzed ADP. Substrate specificity analysis demonstrated that the highest hydrolytic activity was with GTP and UTP, followed by TTP, CTP, then by ATP and ADP. In a later study, this 49-kDa apyrase in pea, was shown to have multiple isotypes, most likely derived from posttranslational modifications.
3. 2 H2O + UTP => 2 H+ + 2 phosphate + UMP (EC 3.6.1.5; RXN-12199)
   enzyme: apyrase [Pisum sativum], gene not recorded; evidence: PMID 3038893. Note: Apyrase, ATP diphosphohydrolase, not only hydrolyzes ATP, but also other nucleoside tri- and diphosphates. Hydrolysis of ATP and GTP provides energy for important cellular events such as ion transport, cytoplasmic streaming and motility. Apyrase activity has been detected in a number of plant and animal species. In pea, a cytoskeleton-associated apyrase was purified. The enzyme was previously classified as an NTPase but in fact it is an apyrase since it also hydrolyzed ADP. Substrate specificity analysis demonstrated that the highest hydrolytic activity was with GTP and UTP, followed by TTP, CTP, then by ATP and ADP. In a later study, this 49-kDa apyrase in pea, was shown to have multiple isotypes, most likely derived from posttranslational modifications.

Identifier: PWY-7177
Pathway class: UTP and CTP Dephosphorylation
Expected taxonomic range: Bacteria; Eukaryota
References: PMID 9204706, 10409709, 9556635, 15576788, 8611638, 7721538

Summary:
The key enzyme of this pathway is apyrase (EC 3.6.1.5, apyrase). Apyrases are active against both di- and triphosphate nucleotides (NDPs and NTPs) and hydrolyze NTPs to nucleotide monophosphates (NMPs) in two distinct successive phosphate-releasing steps, with NDPs as intermediates. They are widely distributed in eukaryotic cells from yeast [PMID 10409709] to mammals [PMID 9556635], but similar enzymes have also been reported in bacteria [PMID 15576788]. They differ from ATPases, which specifically hydrolyze ATP, by hydrolyzing both ATP and ADP (although the relative rates of ATP and ADP hydrolysis differ depending on the species) [PMID 8611638]. Apyrases can be divided into ecto-apyrases, in which the catalytic domain is outside the cell [PMID 7721538], and endo-apyrases, with the catalytic site inside the cell [PMID 8611638]. Ecto-apyrases participate in neurotransmission, blood platelet aggregation, and pressure regulation. Endo-apyrases are involved in protein glycosylation and sugar level control and in regulation of membrane integrity. Apyrases are well studied in lower [PMID 8703025, 10409709, 12686557] and higher eukaryotes [PMID 9364474, 11985621, 15122917, 16752921], and less so in plants [PMID 8579614, 17434987]. They appear to be absent from bacteria and archaea. Apyrases are involved in many functions, and the pathway may be utilized in different capacities depending on specific cases. One case that has been studied involves protein and lipid glycosylation within the Golgi apparatus. NDP-sugars are synthesized in the cytosol and translocated into the Golgi lumen via specific membrane carriers. After transfer of sugar residues to proteins and lipids by galactosyltransferases, the resulting NDPs is likely hydrolyzed by the apyrases to NMPs. In this way, the NDPs, which are highly inhibitory to galactosyltransferases, do not accumulate in the lumen of the Golgi apparatus. The NMPs then exit the Golgi lumen by exchange with new cytosolic NDP-sugars via an anti-porter [PMID 9204706, 10409709].
